Agtr1a
Organism: Rattus norvegicus

Ligands in cell-cell communication lists:
- Agt (Angiotensinogen): listed by ConnectomeDB2025; PMID 10193788, 12006574, 15930094, 17138938, 21464395, 2775266, 10993080, 37540598